C4B+2
Organism: Homo sapiens
Modification: cleavage
Protein name: Complement C4-B

Substrates and sites (the sources may list a subunit or partner of the modifying enzyme):
1. C3: Arg671 [SIGNOR; PMID 31331124]; Arg748 [SIGNOR; PMID 31331124]
2. C5: Arg677 [SIGNOR; PMID 31331124]; Arg751 [SIGNOR; PMID 26489954, 31331124]